PTGFR (Homo sapiens): relations recorded in Comparative Toxicogenomics Database
This database curates links between chemicals and genes. Its gene-to-gene pairs are inferred by rule, often only because both genes are linked to the same chemical, so the cited papers may not show a direct effect.

PTGFR controls expression of GCLM [PMID 33486071]; HMOX1 [PMID 33486071]; NQO1 [PMID 33486071]; TXNRD1 [PMID 33486071].
PTGFR is affected by 2,3,7,8-tetrachlorodibenzodioxine [PMID 21802500]; 2-palmitoylglycerol [PMID 37199045]; Arsenic Trioxide [PMID 15761015, 26705709]; N(alpha)-methyl-L-tryptophan [PMID 31054353]; S-(1,2-dichlorovinyl)-L-cysteine [PMID 35811015]; asbestos [PMID 22398240]; benzo[a]pyrene [PMID 21802500, 26358852, 27901495]; benzo[a]pyrene diol epoxide I [PMID 20382639]; cadmium atom [PMID 35301059]; calcitriol [PMID 26485663]; clothianidin [PMID 31626844]; cyclosporin A [PMID 19770486, 27989131, 33631201]; dexamethasone [PMID 25047013]; iron dichloride [PMID 35984750]; lipopolysaccharide [PMID 12057914, 35811015]; oxidopamine [PMID 33486071]; progesterone [PMID 21795739, 22238285]; sodium arsenite [PMID 22714537, 34032870]; trichostatin A [PMID 24935251, 26705709]; valproic acid [PMID 23179753, 27188386, 29154799].